Sucralfate Drug Metabolism Action Pathway (PW144490)

Organism: Homo sapiens
Category: Drug Action

Compounds and other labels in the diagram:
Sucralfate